Reaction: ATP + N-Acyl-D-mannosamine = ADP + N-acyl-D-mannosamine 6-phosphate
Not balanced or not checked.
Compounds:
- ATP (MNXM3; chebi:30616), C10H12N5O13P3, charge -4, SMILES NC1=NC=NC2=C1N=CN2[C@@H]1O[C@H](COP(=O)([O-])OP(=O)([O-])OP(=O)([O-])[O-])[C@@H](O)[C@H]1O
- N-Acyl-D-mannosamine (MNXM731942; keggC:C00625), C7H12NO6*, charge 0, SMILES [*]C(=O)N[C@@H]1C(O)O[C@H](CO)[C@@H](O)[C@@H]1O
- ADP (MNXM40333; chebi:456216), C10H12N5O10P2, charge -3, SMILES NC1=NC=NC2=C1N=CN2[C@@H]1O[C@H](COP(=O)([O-])OP(=O)([O-])[O-])[C@@H](O)[C@H]1O
- N-acyl-D-mannosamine 6-phosphate (MNXM733791; chebi:62169), C7H13NO9P*, charge 0, SMILES [*]C(=O)N[C@@H]1C(O)O[C@H](COP(=O)(O)O)[C@@H](O)[C@@H]1O

The same reaction in each source database:
- KEGG: ATP + N-Acyl-D-mannosamine <=> ADP + N-Acyl-D-mannosamine 6-phosphate

Names: ATP:N-acyl-D-mannosamine 6-phosphotransferase; N-acylmannosamine kinase
EC numbers: 2.7.1.60 (N-acylmannosamine kinase)
Source identifiers: KEGG R02650
MetaNetX MNXR147734
